SLC8A1 (Homo sapiens): relations recorded in HumanCyc
These relations were computed from reaction records, so a cited paper may support only one of the underlying steps.

SLC8A1 catalyses a step that follows the step catalysed by HCN1; HCN2; HCN3; HCN4; MFSD4B; NALCN; SCLT1; SCN10A; SCN11A; SCN1A; SCN1B; SCN2A; SCN2B; SCN3A; SCN3B; SCN4A; SCN4B; SCN5A; SCN7A; SCN9A; SCNN1A; SCNN1B; SCNN1D; SCNN1G; SLC10A1.
SLC8A1 catalyses a step that follows the step catalysed by SLC17A1; SLC17A2; SLC17A3; SLC1A1 [PMID 7914198]; SLC1A2 [PMID 7521911]; SLC1A3; SLC1A4 [PMID 11824937]; SLC1A5 [PMID 8702519]; SLC1A6; SLC20A1 [PMID 8041748, 29216956]; SLC20A2 [PMID 12205090, 29216956]; SLC23A1; SLC23A2; SLC24A1; SLC28A2 [PMID 9435697]; SLC34A1; SLC34A2 [PMID 10610722, 12893629, 20510259]; SLC34A3; SLC38A1 [PMID 10891391]; SLC38A2 [PMID 10930503]; SLC38A5; SLC44A1; SLC4A10; SLC4A11; SLC4A5 [PMID 1374913, 8021246, 9235899, 9651366, 10347222, 10362779 and 8 more].
SLC8A1 catalyses a step that follows the step catalysed by SLC4A8 [PMID 11133997]; SLC5A1; SLC5A10; SLC5A11; SLC5A2; SLC5A3; SLC5A4; SLC5A5; SLC5A7; SLC5A9; SLC6A1; SLC6A11; SLC6A12; SLC6A13; SLC6A18 [PMID 19478081]; SLC6A2; SLC6A3; SLC6A4; SLC6A5; SLC6A6; SLC6A7; SLC6A8 [PMID 7953292]; SLC6A9; SLC9A1; SLC9A2.
SLC8A1 catalyses a step that follows the step catalysed by SLC9A3; SLC9A4; SLC9A5; SLC9A6; SLC9A7; SLC9A8; SLC9A9; SLC9C1; SLC9C2.
SLC8A1 catalyses a step that precedes the step catalysed by HCN1; HCN2; HCN3; HCN4; MFSD4B; NALCN; SCLT1; SCN10A; SCN11A; SCN1A; SCN1B; SCN2A; SCN2B; SCN3A; SCN3B; SCN4A; SCN4B; SCN5A; SCN7A; SCN9A; SCNN1A; SCNN1B; SCNN1D; SCNN1G; SLC10A1.
SLC8A1 catalyses a step that precedes the step catalysed by SLC17A1; SLC17A2; SLC17A3 [PMID 1374913, 8021246, 12406570, 15505377, 20298697, 26421717]; SLC1A1 [PMID 7914198]; SLC1A2 [PMID 7521911]; SLC1A3; SLC1A4 [PMID 11824937]; SLC1A5 [PMID 8702519]; SLC1A6; SLC20A1 [PMID 8041748, 29216956]; SLC20A2 [PMID 12205090, 29216956]; SLC23A1; SLC23A2; SLC24A1; SLC28A2 [PMID 9435697]; SLC34A1; SLC34A2 [PMID 10610722, 12893629, 20510259]; SLC34A3; SLC38A1 [PMID 10891391]; SLC38A2 [PMID 10930503]; SLC38A5; SLC44A1; SLC4A10; SLC4A11; SLC4A5 [PMID 1374913, 8021246, 9235899, 9651366, 10347222, 10362779 and 8 more].
SLC8A1 catalyses a step that precedes the step catalysed by SLC4A8 [PMID 11133997]; SLC5A1; SLC5A10; SLC5A11; SLC5A2; SLC5A3; SLC5A4; SLC5A5; SLC5A7; SLC5A9; SLC6A1; SLC6A11; SLC6A12; SLC6A13; SLC6A18 [PMID 19478081]; SLC6A2; SLC6A3; SLC6A4; SLC6A5; SLC6A6; SLC6A7; SLC6A8 [PMID 7953292]; SLC6A9; SLC9A1; SLC9A2.
SLC8A1 catalyses a step that precedes the step catalysed by SLC9A3; SLC9A4; SLC9A5; SLC9A6 [PMID 1374913, 8021246, 11940519, 12406570, 15522866, 18342287 and 5 more]; SLC9A7 [PMID 1374913, 8021246, 11279194, 11940519, 12406570, 15522866 and 2 more]; SLC9A8 [PMID 1374913, 8021246, 11279194, 12406570, 15522866, 20298697 and 1 more]; SLC9A9 [PMID 1374913, 8021246, 12406570, 15522866, 18621663, 20298697 and 1 more]; SLC9C1; SLC9C2.
SLC8A1 controls transport of the chemical calcium(2+) [PMID 1374913, 8021246, 12406570, 20298697, 26421717]; sodium(1+) [PMID 1374913, 8021246, 12406570, 20298697, 26421717].